Organism: Homo sapiens

Complexes listed under this subunit:
1. Reelin complex: [this subunit] x2 [ComplexPortal; PMID 27303268, 21844191, 10939329, 14755292, 28265585, 10612399, 28588454, 10880573, 10571240]

Subunit: RELN